SynGO synapse annotation of Brinp1
Organism: Mus musculus
Type: Gene Ontology causal activity model
Rationale: Cultured hippocampal neurons were immunostained for endogenous Brinp1, pre-synaptic marker protein synaptophysin (SYP) and postsynaptic marker PSD95 (DLG4). Confocal microscopy confirmed synaptic localization for Brinp1 by partial co-localization with both marker proteins. The data does not support a more specific annotation to either pre- or post-synaptic compartments. --- The experimental data annotated here will be included in an upcoming manuscript (by the SynGO consortium) that describes the SynGO 1.2 update, when a PMID is available this annotation will be updated with the respective reference.. Experimental description: Microscopy experiments were performed in cultured hippocampal mouse neurons. antibody: ThermoFisher, PA5-77939, Rabbit, poly
Gene products: Brinp1

Annotated activities:
1. activity of Brinp1 [cell-based assay, confocal microscopy, immunodetection assay: PMID 31171447]
   occurs in: synapse (part of glutamatergic synapse (part of cerebral cortex)) [PMID 31171447]